Organism: Homo sapiens (part 1 of 4)

Steps, 1 in all:

Step 1: Defective TP53 does not tetramerize
Failed reaction: it does not take place, and no products form. Normal inputs: 4 TP53 mutants (tetramerization)
Location: nucleoplasm
A number of nonsense and frameshift truncations result in mutant TP53 proteins that lack the tetramerization domain (TD). In addition, several missense mutations affect the tetramerization domain, some of which, like L344P, have been shown to impede tetramerization (Chène and Bechter 1999; Lubin et al. 2010).
The following TD missense mutations have been shown to impede the ability of TP53 to tetramerize:
TP53 L330H (Rollenhagen and Chène 1998: partially active when overexpressed; Atz et al. 2000; Kamada et al. 2011: partial loss of function)
TP53 L330P (Kamada et al. 2011)
TP53 L330R (Kamada et al. 2011)
TP53 G334V (Atz et al. 2000; Kamada et al. 2011: partial loss-of-function)
TP53 R337C (Davison et al. 1998, Lomax et al. 1998, Kamada et al. 2011: partial loss of function; Rollenhagen and Chène 1998: partially active when overexpressed; Atz et al. 2000)
TP53 R337H (Gordo et al. 2008; DiGiammarino et al. 2002: pH-dependent destabilization of the tetramerization domain; Kamada et al. 2011: able to tetramerize, but tetramers are unstable at physiological temperature)
TP53 R337L (Rollenhagen and Chène 1998: partially active when overexpressed; Kamada et al. 2011: able to tetramerize, but tetramers are unstable at physiological temperature)
TP53 R337P (Kamada et al. 2011)
TP53 F338I (Kamada et al. 2011: partial loss of function)
TP53 F341C (Kamada et al. 2011: partial loss of function)
TP53 R342P (Rollenhagen and Chène 1998; Chène and Bechter 1999, Kamada et al. 2011)
TP53 L344P (Ishioka et al. 1997; Davison et al. 1998; Lomax et al. 1998; Rollenhagen and Chène 1998; Chène and Bechter 1999; Lubin et al. 2010; Kamada et al. 2011)
TP53 L344R (Kamada et al. 2011: partial loss of function)
TP53 A347T (Kamada et al. 2011: partial loss of function)
TP53 L348S (Kamada et al. 2011: partial loss of function)
TP53 K351E (Ishioka et al. 1997)
The following TP53 TD missense mutants whose tetramerization ability has not been investigated are annotated as candidates because they resemble functionally characterized TP53 TD missense mutants with loss of tetramerization:
TP53 L330F (similar to TP53 L330H)
TP53 L330I (similar to TP53 L330H)
TP53 G334E (similar to TP53 G334V)
TP53 R337G (similar to TP53 R337C and TP53 R337L)
TP53 R337S (similar to TP53 R337C and TP53 R337L)
TP53 F341L (similar to TP53 F341C)
TP53 F341S (similar to TP53 F341C)
TP53 F341V (similar to TP53 F341C)
TP53 A347D (similar to TP53 A347T)
TP53 A347P (similar to TP53 A347T)
TP53 K351N (similar to TP53 K351E)
TP53 K351R (similar to TP53 K351E)
The TD missense mutant TP53 R342Q, which is similar to TP53 R342P, as well as the missense mutants TP53 E349D and TP53 Q354R, were not annotated because they were shown to be able to oligomerize with a recombinant wild type TP53 protein and activate transcription from the CDKN1A (p21) target promoter (Rollenhagen and Chène 1998) and to form homotetramers in vitro at a level similar to the wild type protein (Kamada et al. 2011). In addition, the following TD missense mutants of TP53 were found to tetramerize in vitro at a level not significantly different the wild type TP53, although the stability of some of the tetramers is reduced compared to the wild type tetramers; these mutants have not been annotated even if they share the sequence similarity with functionally impacted missense mutants:
TP53 E326G (Kamada et al. 2011)
TP53 Y327D (Kamada et al. 2011)
TP53 Y327H (Kamada et al. 2011)
TP53 Y327S (Kamada et al. 2011)
TP53 F328L (Kamada et al. 2011)
TP53 F328S (Kamada et al. 2011)
TP53 F328V (Kamada et al. 2011)
TP53 T329I (Kamada et al. 2011)
TP53 T329S (Kamada et al. 2011)
TP53 Q331H (Kamada et al. 2011)
TP53 Q331P (Kamada et al. 2011)
TP53 Q331R (Kamada et al. 2011)
TP53 I332V (Kamada et al. 2011)
TP53 G334W (Kamada et al. 2011)
TP53 R335G (Kamada et al. 2011)
TP53 R335H (Kamada et al. 2011)
TP53 R335L (Kamada et al. 2011)
TP53 F338L (Kamada et al. 2011)
TP53 E339K (Kamada et al. 2011)
TP53 E339Q (Kamada et al. 2011)
TP53 R342L (Kamada et al. 2011)
TP53 R342Q (Kamada et al. 2011)
TP53 E343G (Kamada et al. 2011)
TP53 E346A (Kamada et al. 2011)
TP53 A347G (Kamada et al. 2011)
TP53 L348F (Kamada et al. 2011)
TP53 D352H (Kamada et al. 2011)
TP53 A353T (Kamada et al. 2011)
TP53 Q354E (Kamada et al. 2011)
TP53 Q354K (Kamada et al. 2011)
Two nonsense mutants of TP53, TP53 K351* and TP53 Q354*, in which truncation occurs at the very end of the TD, were shown to retain, at least partially, the ability to form dimers and, in the case of TP53 Q354* tetramers, as well as to be able to inhibit colony formation to some extent (Ishioka et al. 1997). These two mutants have been annotated as candidates. Other TP53 truncation mutants annotated as candidates for the loss of tetramerization ability are nonsense and frameshift cancer mutants in which the stop codon occurs upstream of the TD or affects the first three amino acids of the TD. These mutants have not been functionally studied but resemble the synthetic mutant p153 (1-320) which consists of the first 320 amino acids and lacks the TD and the C-terminal domain (CTD). This mutant is unable to tetramerize, but can form stacked oligomers at the recombinant target gene promoter and induce transcription at a low level. Stacked oligomers are formed through interactions that involve amino acid residues outside the TD, which are facilitated by the presence of the target DNA sequence (Stenger et al. 1994). In some of the candidate truncation mutants the stop codon occurs close to the N-terminus, and these mutants are likely to represent null mutants.
The following nonsense mutants of TP53 reported in cancer have been annotated as candidates:
TP53 Q5*
TP53 E11*
TP53 Q16*
TP53 S20*
TP53 W23*
TP53 S33*
TP53 L35*
TP53 Q38*
TP53 L43*
TP53 D48*
TP53 I50*
TP53 E51*
TP53 Q52*
TP53 W53*
TP53 E56*
TP53 D61*
TP53 E62*
TP53 R65*
TP53 E68*
TP53 W91*
TP53 S94*
TP53 Q100*
TP53 K101*
TP53 Y103*
TP53 Q104*
TP53 Y107*
TP53 L114*
TP53 K120*
TP53 C124*
TP53 Y126*
TP53 K132*
TP53 C135*
TP53 Q136*
TP53 K139*
TP53 C141*
TP53 Q144*
TP53 W146*
TP53 D148*
TP53 Y163*
TP53 K164*
TP53 Q165*
TP53 S166*
TP53 Q167*
TP53 E171*
TP53 V173*
TP53 R174*
TP53 C176*
TP53 H179*
TP53 E180*
TP53 C182*
TP53 S183*
TP53 D186*
TP53 L188*
TP53 Q192*
TP53 R196*
TP53 E198*
TP53 G199*
TP53 L201*
TP53 E204*
TP53 Y205*
TP53 L206*
TP53 D208*
TP53 R209*
TP53 R213*
TP53 Y220*
TP53 E221*
TP53 P223*
TP53 E224*
TP53 S227*
TP53 D228*
TP53 C229*
TP53 Y234*
TP53 Y236*
TP53 M237*
TP53 C238*
TP53 N239*
TP53 S240*
TP53 C242*
TP53 M243*
TP53 M246*
TP53 R248*
TP53 E258*
TP53 S261*
TP53 G266*
TP53 N268*
TP53 E271*
TP53 C275*
TP53 C277*
TP53 G279*
TP53 R280*
TP53 E285*
TP53 E286*
TP53 E287*
TP53 K291*
TP53 K292*
TP53 G293*
TP53 E294*
TP53 E298*
TP53 K305*
TP53 R306*
TP53 S315*
TP53 Q317*
TP53 K319*
TP53 K320*
TP53 K321*
TP53 G325*
TP53 Y327*
The following frameshift mutants of TP53 reported in cancer have been annotated as candidates:
TP53 L14Sfs*15
TP53 F19Ifs*10
TP53 N29Kfs*14
TP53 N30Kfs*13
TP53 S33Ffs*10
TP53 L35Ffs*8
TP53 L35Pfs*10
TP53 P36Afs*7
TP53 M40Ifs*3
TP53 M40Lfs*7
TP53 D41Gfs*2
TP53 D42Qfs*5
TP53 L43Cfs*9
TP53 S46Vfs*6
TP53 D48Gfs*4
TP53 D49Efs*3
TP53 E51Gfs*6
TP53 Q52Pfs*5
TP53 Q52Lfs*73
TP53 W53Cfs*4
TP53 W53Mfs*4
TP53 E56Vfs*73
TP53 D57Kfs*67
TP53 D57Tfs*72
TP53 P58Rfs*6
TP53 P60Vfs*64
TP53 E62Kfs*65
TP53 A63Tfs*66
TP53 R65Tfs*84
TP53 R65Kfs*84
TP53 R65Qfs*84
TP53 M66Tfs*60
TP53 M66Nfs*83
TP53 E68Rfs*81
TP53 A69Gfs*80
TP53 P71Sfs*78
TP53 V73Afs*76
TP53 V73Rfs*51
TP53 V73Rfs*76
TP53 V73Afs*51
TP53 A74Gfs*50
TP53 A74Gfs*75
TP53 P75Lfs*74
TP53 P77Cfs*73
TP53 A78Sfs*71
TP53 A78Gfs*73
TP53 T81Nfs*68
TP53 T81Sfs*43
TP53 P82Afs*70
TP53 P82Hfs*42
TP53 A83Gfs*66
TP53 A84Vfs*65
TP53 A84Gfs*65
TP53 A86Gfs*63
TP53 A86Cfs*63
TP53 A88Sfs*61
TP53 S90Lfs*59
TP53 S90Pfs*34
TP53 P92Hfs*57
TP53 P92Afs*57
TP53 L93Pfs*59
TP53 L93Afs*57
TP53 S94Ffs*55
TP53 S94Cfs*30
TP53 S95Ifs*54
TP53 S95Hfs*29
TP53 S96Yfs*53
TP53 S96Ffs*53
TP53 V97Tfs*66
TP53 P98Yfs*26
TP53 S99Ffs*55
TP53 Q100Sfs*54
TP53 T102Nfs*47
TP53 Y103Lfs*46
TP53 Y103Efs*23
TP53 Q104Pfs*45
TP53 S106Qfs*43
TP53 S106Gfs*44
TP53 G108Rfs*41
TP53 F109Tfs*16
TP53 R110Qfs*15
TP53 R110Pfs*39
TP53 R110Pfs*14
TP53 R110Sfs*14
TP53 L111Qfs*13
TP53 L111Ffs*40
TP53 L111Nfs*14
TP53 F113Lfs*11
TP53 F113Pfs*37
TP53 L114Ffs*35
TP53 H115Afs*34
TP53 S116Afs*34
TP53 G117Wfs*32
TP53 T118Nfs*31
TP53 T118Dfs*31
TP53 T118Gfs*6
TP53 A119Qfs*5
TP53 A119Rfs*6
TP53 K120Tfs*2
TP53 K120Qfs*29
TP53 S121Ifs*28
TP53 V122Cfs*27
TP53 T123Dfs*26
TP53 T123Rfs*48
TP53 C124Wfs*25
TP53 C124Lfs*25
TP53 C124Ffs*47
TP53 T125Hfs*24
TP53 T125Afs*46
TP53 T125Ifs*47
TP53 T125Lfs*25
TP53 P128Tfs*21
TP53 A129Vfs*20
TP53 A129Pfs*42
TP53 A129Cfs*20
TP53 L130Pfs*41
TP53 L130Pfs*19
TP53 L130Cfs*20
TP53 N131Pfs*19
TP53 M133Rfs*38
TP53 M133Dfs*16
TP53 M133Lfs*42
TP53 C135Ffs*36
TP53 C135Lfs*14
TP53 Q136Sfs*13
TP53 Q136Pfs*13
TP53 A138Gfs*11
TP53 T140Dfs*9
TP53 C141Wfs*8
TP53 P142Afs*7
TP53 V143Rfs*6
TP53 V143Lfs*28
TP53 V143Afs*29
TP53 Q144Pfs*5
TP53 Q144Afs*5
TP53 L145Afs*4
TP53 W146Vfs*3
TP53 D148Efs*23
TP53 D148Gfs*2
TP53 S149Ffs*32
TP53 P151Tfs*30
TP53 P152Hfs*29
TP53 P152Lfs*29
TP53 P152Tfs*30
TP53 P153Lfs*28
TP53 P153Sfs*28
TP53 P153Afs*28
TP53 G154Afs*18
TP53 G154Pfs*28
TP53 G154Rfs*27
TP53 G154Afs*28
TP53 T155Hfs*26
TP53 T155Afs*28
TP53 R156Lfs*25
TP53 R156Pfs*25
TP53 R156Hfs*26
TP53 V157Afs*24
TP53 V157Rfs*24
TP53 R158Sfs*23
TP53 A161Gfs*20
TP53 I162Wfs*10
TP53 Y163Lfs*18
TP53 Q165Hfs*17
TP53 S166Ifs*15
TP53 Q167Nfs*4
TP53 Q167Tfs*14
TP53 Q167Hfs*4
TP53 M169Ifs*12
TP53 E171Gfs*4
TP53 R175Afs*6
TP53 H178Qfs*3
TP53 H178Pfs*3
TP53 H178Pfs*70
TP53 H179Pfs*2
TP53 C182Afs*66
TP53 S183Tfs*65
TP53 D184Rfs*2
TP53 D184Efs*64
TP53 L188Tfs*21
TP53 A189Cfs*20
TP53 A189Gfs*20
TP53 P191Sfs*18
TP53 Q192Pfs*17
TP53 I195Nfs*14
TP53 I195Yfs*14
TP53 I195Lfs*53
TP53 R196Pfs*13
TP53 E198Gfs*11
TP53 G199Rfs*10
TP53 N200Kfs*9
TP53 L201Ffs*8
TP53 L201Ifs*47
TP53 R202Afs*7
TP53 R202Kfs*9
TP53 E204Wfs*44
TP53 E204Gfs*46
TP53 Y205Sfs*4
TP53 Y205Lfs*4
TP53 Y205Ffs*8
TP53 L206Ffs*42
TP53 L206Yfs*4
TP53 L206Ffs*3
TP53 D207Lfs*41
TP53 D207Gfs*2
TP53 D207Ffs*3
TP53 D208Ffs*42
TP53 N210Kfs*6
TP53 N210Tfs*7
TP53 R213Sfs*3
TP53 R213Ffs*35
TP53 H214Qfs*2
TP53 H214Tfs*2
TP53 S215Kfs*7
TP53 S215Ifs*33
TP53 S215Ifs*36
TP53 V217Gfs*31
TP53 V218Gfs*4
TP53 V218Gfs*30
TP53 V218Wfs*30
TP53 P219Afs*3
TP53 Y220Lfs*2
TP53 Y220Hfs*5
TP53 E221Vfs*4
TP53 P222Sfs*26
TP53 P223Sfs*26
TP53 P223Rfs*4
TP53 E224Afs*2
TP53 S227Vfs*2
TP53 S227Wfs*3
TP53 T230Sfs*11
TP53 T231Nfs*9
TP53 T231Ffs*15
TP53 H233Vfs*8
TP53 Y234Ifs*6
TP53 Y234Sfs*15
TP53 Y234Pfs*7
TP53 N239Kfs*25
TP53 S240Kfs*24
TP53 S240Qfs*24
TP53 C242Lfs*22
TP53 G244Afs*4
TP53 G244Tfs*19
TP53 G245Vfs*19
TP53 M246Afs*19
TP53 M246Rfs*19
TP53 R248Pfs*16
TP53 R249Kfs*15
TP53 L252Pfs*12
TP53 T253Nfs*11
TP53 T253Ifs*93
TP53 T253Hfs*11
TP53 I255Nfs*9
TP53 T256Nfs*8
TP53 T256Ifs*90
TP53 T256Hfs*8
TP53 L257Hfs*89
TP53 L257Hfs*9
TP53 E258Gfs*6
TP53 D259Rfs*5
TP53 S260Lfs*4
TP53 S261Tfs*2
TP53 L264Sfs*8
TP53 L265Tfs*7
TP53 R267Tfs*5
TP53 N268Kfs*4
TP53 N268Efs*4
TP53 S269Kfs*3
TP53 F270Lfs*2
TP53 R273Lfs*33
TP53 R273Cfs*73
TP53 V274Cfs*32
TP53 V274Afs*33
TP53 C275Lfs*31
TP53 A276Lfs*31
TP53 P278Lfs*28
TP53 P278Lfs*68
TP53 P278Sfs*28
TP53 G279Sfs*68
TP53 G279Pfs*69
TP53 R280Sfs*66
TP53 R280Efs*26
TP53 D281Afs*26
TP53 D281Efs*26
TP53 R282Pfs*64
TP53 R282Pfs*24
TP53 R283Lfs*23
TP53 R283Sfs*23
TP53 R283Pfs*24
TP53 T284Hfs*22
TP53 E285Rfs*21
TP53 E286Hfs*22
TP53 N288Ifs*18
TP53 N288Kfs*18
TP53 N288Kfs*59
TP53 R290Sfs*56
TP53 K291Qfs*15
TP53 K292Lfs*54
TP53 G293Rfs*13
TP53 E294Vfs*12
TP53 E294Gfs*12
TP53 P295Rfs*12
TP53 H297Lfs*9
TP53 H297Sfs*10
TP53 E298Tfs*48
TP53 L299Afs*7
TP53 G302Vfs*44
TP53 G302Rfs*4
TP53 S303Efs*3
TP53 T304Lfs*3
TP53 T304Yfs*2
TP53 T304Qfs*44
TP53 R306Lfs*32
TP53 R306Afs*31
TP53 A307Gfs*30
TP53 A307Rfs*39
TP53 A307Sfs*30
TP53 A307Lfs*32
TP53 L308Sfs*30
TP53 L308Afs*6
TP53 P309Lfs*31
TP53 N310Kfs*27
TP53 N310Qfs*27
TP53 N311Kfs*26
TP53 N311Qfs*26
TP53 T312Nfs*25
TP53 S313Lfs*45
TP53 S313Pfs*33
TP53 S315Pfs*31
TP53 P316Lfs*21
TP53 P316Sfs*21
TP53 P316Lfs*30
TP53 Q317Pfs*20
TP53 K319Nfs*18
TP53 K319Afs*19
TP53 K320Efs*17
TP53 K321Efs*16
TP53 P322Tfs*15
TP53 D324Rfs*13
TP53 D324Afs*29
TP53 P13Lfs*2
TP53 S15Rfs*28
TP53 Q16Rfs*28
TP53 T18Hfs*26
TP53 S20Qfs*24
TP53 D21Tfs*23
TP53 L22Yfs*22
TP53 K24Nfs*20
TP53 L26Pfs*11
TP53 L26Qfs*13
TP53 P27Lfs*17
TP53 N29Kfs*13
TP53 N29Tfs*15
TP53 N30Tfs*14
TP53 L32Pfs*11
TP53 L32Cfs*12
TP53 S33Vfs*6
TP53 S33Pfs*11
TP53 P34Lfs*8
TP53 L35Ffs*7
TP53 L35Cfs*9
TP53 P36Tfs*75
TP53 P36Wfs*4
TP53 P36Rfs*8
TP53 S37Cfs*79
TP53 Q38Wfs*4
TP53 Q38Sfs*4
TP53 Q38Kfs*6
TP53 A39Mfs*3
TP53 A39Qfs*5
TP53 D41Mfs*3
TP53 L43Afs*7
TP53 M44Tfs*75
TP53 M44Sfs*79
TP53 M44Afs*7
TP53 M44Cfs*79
TP53 L45Pfs*5
TP53 L45Vfs*6
TP53 S46Pfs*77
TP53 P47Hfs*2
TP53 P47Gfs*4
TP53 P47Rfs*76
TP53 D48Efs*75
TP53 D48Tfs*75
TP53 D49Yfs*2
TP53 I50Mfs*4
TP53 I50Nfs*72
TP53 I50Mfs*73
TP53 E51Pfs*59
TP53 E51Dfs*72
TP53 E51Nfs*72
TP53 Q52Kfs*67
TP53 Q52Lfs*68
TP53 Q52Hfs*71
TP53 Q52Nfs*71
TP53 W53Yfs*2
TP53 W53Gfs*70
TP53 F54Lfs*69
TP53 F54Sfs*69
TP53 T55Pfs*52
TP53 T55Mfs*68
TP53 E56Kfs*67
TP53 E56Rfs*6
TP53 D57Sfs*86
TP53 D57Vfs*64
TP53 P58Qfs*65
TP53 G59Qfs*84
TP53 G59Efs*58
TP53 G59Vfs*64
TP53 P60Qfs*63
TP53 D61Vfs*62
TP53 A63Lfs*60
TP53 R65Cfs*79
TP53 R65Efs*58
TP53 M66Ifs*76
TP53 M66Qfs*56
TP53 M66Gfs*80
TP53 M66Sfs*57
TP53 P67Lfs*54
TP53 P67Rfs*81
TP53 P67Qfs*56
TP53 E68Rfs*55
TP53 E68Gfs*80
TP53 A69Vfs*54
TP53 A69Cfs*79
TP53 A69Lfs*54
TP53 A70Rfs*76
TP53 P71Wfs*50
TP53 P71Gfs*75
TP53 P72Lfs*48
TP53 P72Rfs*76
TP53 V73Lfs*43
TP53 V73Gfs*50
TP53 V73Wfs*50
TP53 A74Qfs*45
TP53 A74Sfs*71
TP53 A74Pfs*49
TP53 P75Yfs*68
TP53 P75Lfs*48
TP53 A76Vfs*55
TP53 A76Hfs*47
TP53 P77Lfs*44
TP53 P77Rfs*71
TP53 P77Sfs*71
TP53 P77Qfs*46
TP53 A78Yfs*68
TP53 A78Qfs*45
TP53 P80Rfs*41
TP53 P80Lfs*43
TP53 T81Pfs*49
TP53 T81Nfs*42
TP53 P82Rfs*41
TP53 P82Gfs*66
TP53 A83Cfs*30
TP53 A83Pfs*35
TP53 A83Cfs*63
TP53 A83Pfs*39
TP53 A83Gfs*65
TP53 A83Rfs*40
TP53 A84Pfs*35
TP53 A84Pfs*39
TP53 P85Lfs*58
TP53 P85Lfs*59
TP53 P85Hfs*37
TP53 P85Cfs*63
TP53 P85Lfs*38
TP53 A86Vfs*55
TP53 A86Gfs*32
TP53 A86Pfs*33
TP53 A86Pfs*34
TP53 A86Lfs*59
TP53 P87Ifs*54
TP53 P87Lfs*59
TP53 P87Qfs*36
TP53 A88Gfs*44
TP53 A88Vfs*55
TP53 A88Gfs*32
TP53 A88Pfs*35
TP53 S90Pfs*33
TP53 W91Vfs*13
TP53 W91Cfs*52
TP53 W91Cfs*57
TP53 W91Cfs*32
TP53 W91Gfs*32
TP53 P92Vfs*55
TP53 L93Ffs*53
TP53 L93Rfs*30
TP53 L93Vfs*55
TP53 L93Cfs*30
TP53 S94Pfs*24
TP53 S94Ffs*28
TP53 S94Yfs*29
TP53 S94Hfs*29
TP53 S94Ifs*54
TP53 S95Gfs*37
TP53 S95Ffs*53
TP53 S95Lfs*28
TP53 S96Lfs*27
TP53 S96Cfs*52
TP53 V97Sfs*26
TP53 V97Lfs*25
TP53 P98Lfs*25
TP53 S99Rfs*23
TP53 S99Pfs*24
TP53 Q100Gfs*37
TP53 Q100Lfs*42
TP53 Q100Rfs*23
TP53 K101Lfs*42
TP53 T102Pfs*45
TP53 T102Pfs*21
TP53 Y103Vfs*15
TP53 Y103Lfs*42
TP53 Y103Gfs*44
TP53 Y103Rfs*19
TP53 Y103Tfs*20
TP53 Q104Afs*18
TP53 Q104Rfs*19
TP53 G105Afs*18
TP53 S106Vfs*15
TP53 S106Rfs*16
TP53 S106Tfs*17
TP53 Y107Tfs*44
TP53 Y107Sfs*38
TP53 Y107Vfs*13
TP53 Y107Tfs*16
TP53 G108Afs*34
TP53 G108Afs*39
TP53 G108Vfs*13
TP53 G108Ffs*40
TP53 G108Vfs*15
TP53 F109Gfs*37
TP53 F109Lfs*36
TP53 F109Sfs*38
TP53 F109Sfs*14
TP53 R110Lfs*13
TP53 R110Wfs*12
TP53 R110Vfs*13
TP53 L111Ifs*8
TP53 L111Rfs*37
TP53 G112Lfs*7
TP53 G112Cfs*9
TP53 G112Lfs*36
TP53 G112Afs*11
TP53 F113Qfs*5
TP53 F113Sfs*10
TP53 L114Cfs*30
TP53 L114Ffs*33
TP53 L114Cfs*9
TP53 H115Cfs*27
TP53 H115Qfs*4
TP53 H115Lfs*8
TP53 H115Ifs*8
TP53 H115Ffs*33
TP53 S116Vfs*23
TP53 G117Dfs*26
TP53 T118Cfs*27
TP53 T118Qfs*5
TP53 A119Sfs*3
TP53 K120Mfs*25
TP53 K120Sfs*3
TP53 S121Lfs*2
TP53 S121Cfs*27
TP53 V122Hfs*24
TP53 V122Afs*46
TP53 V122Dfs*26
TP53 T123Hfs*24
TP53 T123Ifs*47
TP53 C124Yfs*24
TP53 C124Afs*46
TP53 T125Sfs*45
TP53 T125Rfs*45
TP53 Y126Qfs*18
TP53 Y126Sfs*44
TP53 Y126Tfs*44
TP53 S127Ffs*36
TP53 S127Lfs*42
TP53 S127Pfs*43
TP53 P128Tfs*12
TP53 P128Qfs*17
TP53 P128Qfs*18
TP53 P128Rfs*20
TP53 P128Lfs*42
TP53 A129Rfs*38
TP53 A129Pfs*41
TP53 L130Dfs*16
TP53 L130Pfs*39
TP53 L130Qfs*17
TP53 L130Tfs*39
TP53 L130Sfs*40
TP53 N131Cfs*27
TP53 N131Kfs*39
TP53 N131Tfs*39
TP53 K132Cfs*37
TP53 K132Rfs*38
TP53 M133Ifs*12
TP53 M133Nfs*34
TP53 M133Pfs*13
TP53 M133Ifs*36
TP53 M133Sfs*37
TP53 M133Cfs*37
TP53 F134Lfs*14
TP53 C135Yfs*9
TP53 C135Sfs*35
TP53 C135Afs*35
TP53 Q136Sfs*26
TP53 Q136Pfs*30
TP53 Q136Wfs*33
TP53 Q136Hfs*34
TP53 Q136Nfs*34
TP53 L137Rfs*33
TP53 L137Wfs*33
TP53 A138Cfs*27
TP53 A138Pfs*30
TP53 A138Rfs*31
TP53 A138Pfs*32
TP53 K139Afs*4
TP53 K139Nfs*9
TP53 K139Dfs*9
TP53 K139Rfs*31
TP53 T140Mfs*28
TP53 T140Cfs*6
TP53 T140Pfs*30
TP53 C141Sfs*26
TP53 C141Afs*5
TP53 C141Afs*29
TP53 P142Gfs*24
TP53 P142Lfs*28
TP53 P142Afs*5
TP53 V143Afs*21
TP53 V143Gfs*2
TP53 V143Afs*4
TP53 V143Cfs*27
TP53 V143Afs*5
TP53 Q144Hfs*26
TP53 Q144Afs*16
TP53 Q144Ffs*32
TP53 Q144Hfs*4
TP53 Q144Cfs*25
TP53 Q144Gfs*2
TP53 Q144Rfs*26
TP53 Q144Sfs*26
TP53 Q144Afs*4
TP53 W146Pfs*19
TP53 W146Lfs*23
TP53 W146Ifs*22
TP53 V147Rfs*27
TP53 V147Lfs*23
TP53 D148Pfs*23
TP53 D148Ffs*32
TP53 D148Pfs*21
TP53 D148Ifs*22
TP53 S149Afs*72
TP53 S149Pfs*17
TP53 S149Yfs*31
TP53 S149Hfs*31
TP53 S149Pfs*21
TP53 T150Afs*16
TP53 T150Nfs*20
TP53 T150Hfs*20
TP53 P151Rfs*27
TP53 P152Rfs*24
TP53 P152Afs*14
TP53 P152Rfs*27
TP53 P152Afs*28
TP53 P152Rfs*18
TP53 P153Rfs*22
TP53 P153Sfs*13
TP53 P153Hfs*26
TP53 P153Afs*16
TP53 G154Vfs*18
TP53 G154Rfs*22
TP53 G154Wfs*10
TP53 G154Pfs*25
TP53 G154Afs*14
TP53 G154Afs*16
TP53 T155Hfs*21
TP53 T155Pfs*23
TP53 T155Pfs*15
TP53 T155Pfs*25
TP53 R156Lfs*18
TP53 R156Sfs*8
TP53 R156Afs*12
TP53 R156Pfs*14
TP53 R156Afs*14
TP53 V157Pfs*9
TP53 V157Hfs*19
TP53 V157Wfs*10
TP53 V157Rfs*22
TP53 V157Hfs*21
TP53 V157Sfs*13
TP53 V157Pfs*23
TP53 R158Sfs*8
TP53 R158Pfs*11
TP53 R158Hfs*21
TP53 R158Pfs*12
TP53 R158Afs*12
TP53 A159Pfs*11
TP53 A159Hfs*21
TP53 M160Rfs*10
TP53 M160Wfs*10
TP53 A161Tfs*7
TP53 A161Sfs*8
TP53 A161Dfs*19
TP53 A161Hfs*19
TP53 A161Pfs*9
TP53 I162Vfs*15
TP53 I162Tfs*8
TP53 I162Sfs*8
TP53 Y163Hfs*4
TP53 Y163Tfs*14
TP53 Y163Tfs*7
TP53 Y163Qfs*17
TP53 K164Sfs*3
TP53 K164Nfs*6
TP53 K164Sfs*5
TP53 K164Sfs*6
TP53 Q165Afs*6
TP53 Q165Hfs*4
TP53 Q165Hfs*5
TP53 Q165Sfs*5
TP53 Q167Lfs*2
TP53 Q167Hfs*3
TP53 Q167Hfs*12
TP53 Q167Rfs*3
TP53 Q167Sfs*3
TP53 Q167Afs*13
TP53 H168Rfs*23
TP53 H168Tfs*69
TP53 H168Rfs*3
TP53 H168Rfs*4
TP53 H168Rfs*5
TP53 H168Qfs*2
TP53 H168Pfs*2
TP53 M169Ifs*5
TP53 M169Dfs*11
TP53 T170Sfs*8
TP53 T170Lfs*2
TP53 T170Rfs*4
TP53 E171Mfs*61
TP53 E171Lfs*2
TP53 E171Gfs*9
TP53 E171Rfs*3
TP53 V172Lfs*2
TP53 V173Rfs*23
TP53 V173Tfs*69
TP53 V173Afs*6
TP53 V173Efs*7
TP53 R174Kfs*24
TP53 R174Mfs*68
TP53 R174Pfs*70
TP53 R174Sfs*73
TP53 R174Gfs*73
TP53 R175Pfs*72
TP53 R175Afs*72
TP53 R175Lfs*5
TP53 C176Afs*65
TP53 C176Sfs*67
TP53 C176Mfs*68
TP53 C176Afs*71
TP53 P177Lfs*3
TP53 P177Tfs*69
TP53 H178Afs*65
TP53 H178Pfs*69
TP53 H178Pfs*2
TP53 H178Tfs*69
TP53 H179Qfs*64
TP53 H179Lfs*68
TP53 H179Mfs*68
TP53 E180Afs*65
TP53 E180Sfs*67
TP53 R181Pfs*66
TP53 R181Lfs*4
TP53 C182Afs*65
TP53 S183Rfs*2
TP53 D184Efs*24
TP53 D184Afs*62
TP53 D184Vfs*63
TP53 D184Ifs*63
TP53 S185Rfs*23
TP53 S185Tfs*62
TP53 S185Afs*62
TP53 D186Wfs*22
TP53 D186Mfs*61
TP53 G187Afs*21
TP53 G187Vfs*60
TP53 L188Pfs*58
TP53 L188Rfs*59
TP53 L188Pfs*19
TP53 L188Wfs*59
TP53 A189Dfs*14
TP53 A189Vfs*53
TP53 A189Pfs*19
TP53 A189Pfs*58
TP53 P190Sfs*12
TP53 P190Lfs*53
TP53 P190Sfs*17
TP53 P190Lfs*57
TP53 P191Lfs*53
TP53 P191Yfs*14
TP53 P191Sfs*15
TP53 P191Lfs*56
TP53 Q192Afs*16
TP53 Q192Sfs*55
TP53 H193Qfs*48
TP53 L194Sfs*52
TP53 L194Hfs*14
TP53 I195Cfs*46
TP53 I195Kfs*9
TP53 I195Wfs*50
TP53 I195Mfs*13
TP53 I195Sfs*12
TP53 I195Tfs*52
TP53 I195Sfs*52
TP53 I195Pfs*13
TP53 R196Ffs*35
TP53 R196Ffs*8
TP53 R196Cfs*46
TP53 R196Sfs*12
TP53 R196Efs*51
TP53 E198Wfs*44
TP53 E198Afs*7
TP53 E198Ifs*47
TP53 E198Kfs*49
TP53 G199Ifs*42
TP53 G199Ffs*8
TP53 G199Efs*48
TP53 N200Vfs*4
TP53 N200Ifs*47
TP53 L201Afs*7
TP53 L201Cfs*46
TP53 V203Wfs*44
TP53 V203Gfs*5
TP53 E204Tfs*39
TP53 E204Wfs*41
TP53 E204Vfs*4
TP53 E204Sfs*43
TP53 Y205Tfs*37
TP53 Y205Ifs*42
TP53 L206Ffs*35
TP53 L206Wfs*41
TP53 D207Efs*6
TP53 D207Kfs*6
TP53 D207Afs*39
TP53 D207Gfs*8
TP53 D207Mfs*40
TP53 D208Ffs*35
TP53 D208Efs*38
TP53 D208Efs*7
TP53 D208Afs*39
TP53 R209Sfs*5
TP53 R209Cfs*6
TP53 R209Ffs*35
TP53 R209Lfs*36
TP53 R209Hfs*5
TP53 R209Kfs*38
TP53 R209Kfs*6
TP53 N210Ffs*35
TP53 N210Kfs*37
TP53 N210Hfs*5
TP53 N210Tfs*37
TP53 T211Pfs*28
TP53 T211Ifs*33
TP53 T211Ifs*4
TP53 T211Lfs*36
TP53 T211Ffs*4
TP53 F212Sfs*3
TP53 R213Vfs*32
TP53 R213Tfs*2
TP53 R213Dfs*34
TP53 H214Rfs*25
TP53 H214Cfs*29
TP53 H214Gfs*5
TP53 H214Qfs*7
TP53 H214Lfs*33
TP53 H214Ifs*33
TP53 S215Mfs*27
TP53 S215Cfs*29
TP53 S215Wfs*31
TP53 S215Mfs*32
TP53 S215Cfs*6
TP53 S215Vfs*32
TP53 V216Gfs*4
TP53 V216Afs*28
TP53 V216Gfs*31
TP53 V216Gfs*5
TP53 V217Gfs*30
TP53 V218Sfs*26
TP53 V218Cfs*29
TP53 Y220Rfs*25
TP53 Y220Mfs*27
TP53 E221Gfs*25
TP53 E221Afs*2
TP53 E221Gfs*26
TP53 E221Sfs*26
TP53 P222Gfs*4
TP53 P222Lfs*24
TP53 P222Rfs*25
TP53 P223Lfs*24
TP53 E224Rfs*23
TP53 E224Gfs*4
TP53 V225Gfs*20
TP53 V225Ffs*23
TP53 V225Wfs*3
TP53 V225Lfs*22
TP53 G226Dfs*3
TP53 G226Pfs*17
TP53 G226Afs*21
TP53 S227Hfs*9
TP53 S227Lfs*20
TP53 D228Tfs*12
TP53 D228Lfs*11
TP53 D228Vfs*18
TP53 D228Tfs*19
TP53 C229Yfs*8
TP53 C229Lfs*18
TP53 C229Yfs*10
TP53 C229Vfs*18
TP53 T230Lfs*6
TP53 T230Pfs*17
TP53 T230Hfs*9
TP53 T231Pfs*16
TP53 I232Qfs*5
TP53 I232Sfs*15
TP53 H233Pfs*6
TP53 H233Lfs*6
TP53 H233Tfs*14
TP53 Y234Tfs*11
TP53 Y234Lfs*4
TP53 Y234Qfs*5
TP53 N235Lfs*4
TP53 N235Tfs*12
TP53 Y236Tfs*11
TP53 M237Vfs*9
TP53 M237Sfs*10
TP53 M237Cfs*10
TP53 M237Vfs*2
TP53 C238Hfs*21
TP53 C238Vfs*9
TP53 N239Kfs*15
TP53 N239Wfs*4
TP53 N239Kfs*22
TP53 N239Afs*5
TP53 N239Lfs*22
TP53 N239Pfs*6
TP53 N239Tfs*8
TP53 S240Ffs*23
TP53 S240Vfs*7
TP53 S241Wfs*19
TP53 S241Lfs*22
TP53 S241Pfs*6
TP53 C242Tfs*98
TP53 C242Hfs*18
TP53 C242Gfs*20
TP53 C242Afs*5
TP53 C242Hfs*21
TP53 M243Hfs*18
TP53 M243Wfs*4
TP53 G244Efs*17
TP53 G244Rfs*19
TP53 G244Afs*3
TP53 G245Afs*14
TP53 G245Pfs*16
TP53 G245Efs*17
TP53 G245Afs*2
TP53 M246Ifs*92
TP53 M246Ifs*99
TP53 N247Rfs*97
TP53 N247Tfs*98
TP53 R248Pfs*92
TP53 R248Pfs*95
TP53 R248Qfs*15
TP53 R248Gfs*97
TP53 R249Tfs*14
TP53 R249Sfs*96
TP53 R249Gfs*96
TP53 R249Afs*14
TP53 I251Tfs*94
TP53 I251Pfs*12
TP53 I251Hfs*11
TP53 I251Sfs*94
TP53 L252Pfs*92
TP53 L252Sfs*93
TP53 T253Qfs*3
TP53 T253Sfs*91
TP53 T253Pfs*92
TP53 I254Tfs*7
TP53 I254Hfs*8
TP53 I254Sfs*91
TP53 I255Hfs*8
TP53 I255Sfs*90
TP53 T256Kfs*87
TP53 T256Nfs*89
TP53 T256Hfs*89
TP53 L257Vfs*84
TP53 L257Pfs*85
TP53 L257Rfs*6
TP53 L257Gfs*6
TP53 L257Wfs*88
TP53 E258Pfs*85
TP53 E258Kfs*87
TP53 D259Qfs*3
TP53 D259Afs*86
TP53 D259Tfs*86
TP53 S260Pfs*85
TP53 S260Qfs*3
TP53 S261Vfs*84
TP53 G262Lfs*2
TP53 G262Wfs*80
TP53 G262Vfs*83
TP53 N263Tfs*5
TP53 N263Tfs*7
TP53 N263Tfs*8
TP53 N263Ifs*82
TP53 L264Hfs*81
TP53 L264Yfs*81
TP53 L264Tfs*7
TP53 L265Pfs*5
TP53 L265Wfs*80
TP53 G266Efs*4
TP53 G266Dfs*79
TP53 R267Efs*65
TP53 R267Gfs*78
TP53 N268Pfs*45
TP53 N268Tfs*77
TP53 N268Qfs*3
TP53 S269Rfs*21
TP53 S269Cfs*32
TP53 S269Gfs*34
TP53 S269Rfs*74
TP53 S269Lfs*75
TP53 S269Tfs*76
TP53 F270Lfs*72
TP53 F270Vfs*72
TP53 E271Gfs*73
TP53 E271Gfs*74
TP53 E271Gfs*34
TP53 V272Gfs*73
TP53 V272Afs*33
TP53 V272Cfs*73
TP53 R273Lfs*72
TP53 R273Vfs*72
TP53 R273Cfs*32
TP53 R273Ffs*71
TP53 V274Ffs*71
TP53 C275Gfs*20
TP53 C275Lfs*67
TP53 C275Lfs*70
TP53 C275Vfs*70
TP53 A276Tfs*64
TP53 A276Vfs*68
TP53 A276Lfs*29
TP53 C277Lfs*67
TP53 C277Ffs*68
TP53 C277Vfs*68
TP53 P278Wfs*27
TP53 P278Lfs*67
TP53 G279Kfs*59
TP53 G279Pfs*24
TP53 G279Efs*65
TP53 G279Efs*26
TP53 R280Afs*62
TP53 R280Tfs*64
TP53 R280Efs*65
TP53 D281Efs*18
TP53 D281Tfs*64
TP53 D281Pfs*24
TP53 R282Afs*23
TP53 R282Gfs*63
TP53 R283Pfs*16
TP53 R283Sfs*56
TP53 R283Kfs*59
TP53 R283Afs*62
TP53 R283Hfs*22
TP53 T284Ifs*57
TP53 T284Rfs*19
TP53 T284Qfs*61
TP53 T284Rfs*21
TP53 E285Rfs*13
TP53 E285Rfs*54
TP53 E285Rfs*60
TP53 E285Gfs*20
TP53 E286Sfs*17
TP53 E286Kfs*59
TP53 E287Kfs*53
TP53 E287Sfs*17
TP53 N288Kfs*15
TP53 N288Efs*14
TP53 N288Rfs*13
TP53 N288Tfs*55
TP53 N288Afs*55
TP53 N288Qfs*15
TP53 N288Sfs*17
TP53 N288Ifs*57
TP53 L289Pfs*56
TP53 L289Sfs*56
TP53 R290Lfs*50
TP53 R290Gfs*12
TP53 R290Kfs*53
TP53 R290Qfs*15
TP53 R290Afs*55
TP53 K291Nfs*49
TP53 K291Tfs*48
TP53 K291Sfs*51
TP53 K291Gfs*12
TP53 K291Rfs*54
TP53 K292Nfs*7
TP53 K292Rfs*13
TP53 K292Gfs*52
TP53 G293Efs*3
TP53 E294Afs*11
TP53 E294Sfs*51
TP53 P295Lfs*50
TP53 H296Rfs*8
TP53 H296Tfs*49
TP53 H297Pfs*48
TP53 H297Tfs*48
TP53 E298Gfs*43
TP53 E298Dfs*7
TP53 E298Dfs*47
TP53 E298Cfs*46
TP53 E298Sfs*47
TP53 L299Hfs*2
TP53 L299Rfs*46
TP53 L299Afs*6
TP53 L299Cfs*46
TP53 P300Qfs*44
TP53 P301Lfs*41
TP53 P301Rfs*4
TP53 P301Qfs*44
TP53 G302Hfs*2
TP53 G302Afs*42
TP53 S303Afs*42
TP53 T304Ifs*41
TP53 T304Lfs*41
TP53 R306Efs*39
TP53 A307Tfs*29
TP53 L308Pfs*15
TP53 L308Afs*28
TP53 P309Qfs*26
TP53 N310Kfs*26
TP53 N310Tfs*35
TP53 N311Kfs*34
TP53 N311Tfs*34
TP53 T312Pfs*20
TP53 T312Pfs*33
TP53 S313Afs*32
TP53 S314Rfs*25
TP53 S314Lfs*22
TP53 S315Wfs*22
TP53 S315Nfs*24
TP53 S315Lfs*30
TP53 P316Afs*19
TP53 Q317Hfs*28
TP53 Q317Rfs*28
TP53 Q317Afs*19
TP53 Q317Sfs*28
TP53 P318Efs*16
TP53 K319Rfs*26
TP53 K320Mfs*21
TP53 K320Rfs*25
TP53 K321Nfs*24
TP53 P322Hfs*23
TP53 L323Wfs*22
TP53 D324Vfs*21
Where:

Name of the pathway: Loss of function of TP53 in cancer due to loss of tetramerization ability
Reactome R-HSA-9723905